# Cyclic GMP
Organism: Homo sapiens

Receptors in cell-cell communication lists:
CNGA1 (Cyclic nucleotide-gated channel alpha-1): listed by MEBOCOST, MetaLinksDB; metabolite channel; metabolite activation
CNGA3 (Cyclic nucleotide-gated channel alpha-3): listed by MEBOCOST, MetaLinksDB; metabolite channel; metabolite activation
GUCY1A1 (Guanylate cyclase soluble subunit alpha-1): listed by MetaLinksDB; metabolite activation; score 931
GUCY1A2 (Guanylate cyclase soluble subunit alpha-2): listed by MetaLinksDB; metabolite activation; score 948
GUCY1B1 (Guanylate cyclase soluble subunit beta-1): listed by MetaLinksDB; metabolite activation; score 941
GUCY2C (Guanylyl cyclase C): listed by MetaLinksDB; metabolite activation; score 961
GUCY2D (Retinal guanylyl cyclase 1): listed by MetaLinksDB; metabolite activation; score 960
GUCY2F (Retinal guanylyl cyclase 2): listed by MetaLinksDB; metabolite activation; score 951
PDE2A (cGMP-dependent 3',5'-cyclic phosphodiesterase): listed by MEBOCOST; metabolite enzyme
PDE3A (cGMP-inhibited 3',5'-cyclic phosphodiesterase 3A): listed by MEBOCOST; metabolite enzyme
PDE3B (cGMP-inhibited 3',5'-cyclic phosphodiesterase 3B): listed by MEBOCOST; metabolite enzyme
SLC25A18 (Mitochondrial glutamate carrier 2): listed by MetaLinksDB; metabolite activation; score 900
SLC25A22 (Mitochondrial glutamate carrier 1): listed by MetaLinksDB; metabolite activation; score 900
TRPC3 (Short transient receptor potential channel 3): listed by MetaLinksDB; metabolite activation; score 900
TRPC5 (Short transient receptor potential channel 5): listed by MetaLinksDB; metabolite activation; score 900
TRPC6 (Short transient receptor potential channel 6): listed by MetaLinksDB; metabolite activation; score 900
TRPV4 (Transient receptor potential cation channel subfamily V member 4): listed by MetaLinksDB; metabolite activation; score 900